L-lysine biosynthesis via DAP pathway in Mycobacterium leprae (strain TN)

Class: Amino-acid biosynthesis

Sub-pathway: (S)-tetrahydrodipicolinate from L-aspartate
Step 3 of 4: 4-hydroxy-tetrahydrodipicolinate synthase, gene dapA (ML1513), UniProt Q9CBW4, EC 4.3.3.7
  L-aspartate 4-semialdehyde + pyruvate = (2S,4S)-4-hydroxy-2,3,4,5-tetrahydrodipicolinate + H2O + H(+) [RHEA:34171]
  Location: Cytoplasm
  Function: Catalyzes the condensation of (S)-aspartate-beta-semialdehyde [(S)-ASA] and pyruvate to 4-hydroxy-tetrahydrodipicolinate (HTPA).
  Evidence for the pathway: by sequence model

Sub-pathway: DL-2,6-diaminopimelate from LL-2,6-diaminopimelate
Step 1 of 1: Diaminopimelate epimerase, gene dapF (ML0996), UniProt P46814, EC 5.1.1.7
  (2S,6S)-2,6-diaminopimelate = meso-2,6-diaminopimelate [RHEA:15393]
  Location: Cytoplasm
  Function: Catalyzes the stereoinversion of LL-2,6-diaminopimelate (L,L-DAP) to meso-diaminopimelate (meso-DAP), a precursor of L-lysine and an essential component of the bacterial peptidoglycan.
  Evidence for the pathway: by sequence model

Sub-pathway: L-lysine from DL-2,6-diaminopimelate
Step 1 of 1: Diaminopimelate decarboxylase, gene lysA (ML1128), UniProt Q50140, EC 4.1.1.20
  meso-2,6-diaminopimelate + H(+) = L-lysine + CO2 [RHEA:15101]
  Cofactors: pyridoxal 5'-phosphate
  Evidence for the pathway: by sequence model
